A mathematical model

Component contraction
  values: L_ce = 0.05 metre, L_ce_opt = 0.055 metre, width = 0.888 metre, Factor = 1 per second, A_REL = 0.41 newton, B_REL = 5.2, F_max = 3277.4 newton, q = 1, slope = 2 newton, F_asympt = 1.5, L_slack = 0.42 metre, alpha = 1449.03 newton per metre
  F_isom = c * (L_ce / L_ce_opt)^2 - 2 * c * L_ce / L_ce_opt + c + 1
  v_ce = (-Factor) * L_ce * ((F_isom + A_REL) * B_REL / (1 * F / (F_max * q) + A_REL) - B_REL)
  L_see = L - L_ce
  c = (-1) / width^2
  c2 = F_isom * F_asympt
  c1 = Factor * B_REL * (F_isom + c2)^2 / ((F_isom + A_REL) * slope)
  c3 = c1 / (F_isom + c2)
  L = {1 if time <= 1; 0.92 if time > 1 and time < 5; otherwise 0.9}
  d(L_ce)/dtime = v_ce
  F = alpha * (L_see - L_slack)

This is Effects of Neuromuscular Strength Training on Vertical Jumping Performance - A Computer Simulation Study (CellML model, repository ModelEngineering/ExplorerSB).



This CellML model runs in OpenCell and COR to recreate the published results. The units have been checked and they are consistent.
ABSTRACT: The purpose of this study was twofold: (a) to systematically investigate the effect of altering specific neuromuscular parameters on maximum vertical jump height, and (b) to systematically investigate the effect of strengthening specific muscle groups on maximum vertical jump height. A two-dimensional musculoskeletal model which consisted of four rigid segments, three joints, and six Hill-type muscle models, representing the six major muscles and muscle groups in the lower extremity that contribute to jumping performance, was trained systematically. Maximum isometric muscle force, maximum muscle shortening velocity, and maximum muscle activation, which were manipulated to simulate the effects of strength training, all had substantial effects on jumping performance. Part of the increase in jumping performance could be explained solely by the interaction between the three neuromuscular parameters. It appeared that the most effective way to improve jumping performance was to train the knee extensors among all lower extremity muscles. For the model to fully benefit from any training effects of the neuromuscular system, it was necessary to continue to reoptimize the muscle coordination, in particular after the strength training sessions that focused on increasing maximum isometric muscle force.
The original paper is cited below:
Effects of Neuromuscular Strength Training on Vertical Jumping Performance - A Computer Simulation Study, Akinori Nagano and Karin G.M. Gerritsen, 2001, Journal of Applied Biomechanics, 17, 113-128. (there is no PubMed ID for this article).